An enzyme

## Reaction
  (1) S-adenosyl-L-methionine + cytidine4 in tRNAPro = S-adenosyl-L-homocysteine + 2'-O-methylcytidine4 in tRNAPro
  (2) S-adenosyl-L-methionine + cytidine4 in tRNAGly(GCC) = S-adenosyl-L-homocysteine + 2'-O-methylcytidine4 in tRNAGly(GCC)
  (3) S-adenosyl-L-methionine + adenosine4 in tRNAHis = S-adenosyl-L-homocysteine + 2'-O-methyladenosine4 in tRNAHis

## Substrates
  S-adenosyl-L-methionine; cytidine4 in tRNAPro; cytidine4 in tRNAGly(GCC); adenosine4 in tRNAHis

## Products
  S-adenosyl-L-homocysteine; 2'-O-methylcytidine4 in tRNAPro; 2'-O-methylcytidine4 in tRNAGly(GCC); 2'-O-methyladenosine4 in tRNAHis

This enzyme is tRNA:m4X modification enzyme.
EC 2.1.1.225
Class: Transferases > Transferring one-carbon groups > Methyltransferases
Systematic name: S-adenosyl-L-methionine:tRNAPro/His/Gly(GCC) (cytidine/adenosine4-2'-O)-methyltransferase
Also called: TRM13; Trm13p; tRNA:Xm4 modification enzyme

## Comment
  The enzyme from Saccharomyces cerevisiae 2'-O-methylates cytidine4 in tRNAPro and tRNAGly(GCC), and adenosine4 in tRNAHis.

## Orthologs
  tRNA:m4X modification enzyme (TRM13, CCDC76, K15446): human TRMT13; budding yeast TRM13; Arabidopsis AT4G01880

## History
  EC 2.1.1.225 created 2011

## References
  Wilkinson ML et al. The 2'-O-methyltransferase responsible for modification of yeast tRNA at position 4. RNA 13:404-13 (2007) PMID:17242307
